MNXR205123: reaction in the MetaNetX namespace

Reaction: (13Z,16Z)-docosadienoyl-CoA + sn-glycerol 3-phosphate = 1-(13Z,16Z-Docosadienoyl)-Glycero-3-Phosphate + CoA
Mass and charge balanced.
Compounds:
- (13Z,16Z)-docosadienoyl-CoA (MNXM1104537; chebi:234412), C43H70N7O17P3S, charge -4, SMILES CCCCC/C=C\C/C=C\CCCCCCCCCCCC(=O)SCCNC(=O)CCNC(=O)[C@H](O)C(C)(C)COP(=O)([O-])OP(=O)([O-])OC[C@H]1O[C@@H](N2C=NC3=C2N=CN=C3N)[C@H](O)[C@@H]1OP(=O)([O-])[O-]
- sn-glycerol 3-phosphate (MNXM66; chebi:57597), C3H7O6P, charge -2, SMILES O=P([O-])([O-])OC[C@H](O)CO
- 1-(13Z,16Z-Docosadienoyl)-Glycero-3-Phosphate (MNXM1560488; vmhM:M00445), C25H45O7P, charge -2, SMILES CCCCCC=CCC=CCCCCCCCCCCCC(=O)OCC(O)COP(=O)([O-])[O-]
- CoA (MNXM727276; chebi:57287), C21H32N7O16P3S, charge -4, SMILES CC(C)(COP(=O)([O-])OP(=O)([O-])OC[C@H]1O[C@@H](N2C=NC3=C2N=CN=C3N)[C@H](O)[C@@H]1OP(=O)([O-])[O-])[C@@H](O)C(=O)NCCC(=O)NCCS

The same reaction in each source database:
- VMH HMR_0543: Glycerol 3-phosphate + 13Z,16Z-Docosadienoyl Coenzyme A => Coenzyme A + 1-(13Z,16Z-Docosadienoyl)-Glycero-3-Phosphate
